References for The Glycodendrimer Carrier (Glycodendrimer) Family (TC 2.B.38)

Gorzkiewicz, M., I. Jatczak-Pawlik, M. Studzian, &.#.3.2.1.;. PuĊ‚aski, D. Appelhans, B. Voit, and B. Klajnert-Maculewicz. (2018). Glycodendrimer Nanocarriers for Direct Delivery of Fludarabine Triphosphate to Leukemic Cells: Improved Pharmacokinetics and Pharmacodynamics of Fludarabine. Biomacromolecules 19: 531-543.